Fatty acid biosynthesis in Xanthobacter versatilis

Class: Lipid metabolism

Member: Acyl carrier protein, gene acpP (Xaut_3132), UniProt A7IK19
  Location: Cytoplasm
  Function: Carrier of the growing fatty acid chain in fatty acid biosynthesis.
  Evidence for the pathway: by sequence model
